SynGO synapse annotation of Rims1
GO-CAM causal activity model. Organism: Rattus norvegicus.
Rationale: This publication demonstrates with immuno-EM and immunofluorescence that RIM1 is specifically localized at the active zone in spinal cord and ribbon synapses. It makes use of two separate antibodies, plus additional controls (including secondary only). No knockout control is provided.. Experimental description: Double and single immunofluorescence labelling of cryostat sections from rat spinal cord and bovine retinae was performed27 with two independent polyclonal Rim antibodies and multiple monoclonal antibodies to synaptic vesicle proteins.

Annotated activities:
1. activity of Rims1 [electron microscopy, immunodetection assay, wide-field fluorescence microscopy: PMID 9252191]
   occurs in: presynaptic active zone cytoplasmic component (part of retina) [PMID 9252191]

2. activity of Rims1 [electron microscopy, immunodetection assay, wide-field fluorescence microscopy: PMID 9252191]
   occurs in: presynaptic active zone cytoplasmic component (part of spinal cord) [PMID 9252191]

Gene products: Rims1